A drug

Properties:
  Formula: C7H6O2S
  Exact mass: 154.0089
  Mol weight: 154.19

Efficacy:
  Analgesic, Antipyretic

Class:
  Anti-inflammatory
  DG01504  Nonsteroidal anti-inflammatory drug (NSAID)
  DG01909  Anti-inflammatory drug, salicylic acid derivatives

Name of this drug: Thiosalicylic acid
KEGG drug D08586
Also called: Pirosal (TN); Thiocyl (TN)

Classification:
  Drug groups > Anti-inflammatory > DG01504  Nonsteroidal anti-inflammatory drug (NSAID) > DG01909  Anti-inflammatory drug, salicylic acid derivatives > DG01920  Thiosalicylic acid

Comment:
  Chemical structure group: DG01920

Cross-references:
  CAS: 147-93-3
  PubChem: 96025270
  PDB-CCD: JKE[PDBj]
  LigandBox: D08586
  NIKKAJI: J5.842D
